EC 1.1.1.58: tagaturonate reductase (BRENDA)
Reaction: D-altronate + NAD+ = D-tagaturonate + NADH + H+
Class: Oxidoreductases > Acting on the CH-OH group of donors > With NAD+ or NADP+ as acceptor
Synonyms: altronate dehydrogenase, altronate oxidoreductase, altronic oxidoreductase, D-tagaturonate reductase, Tagaturonate dehydrogenase, Tagaturonate reductase, tagUAR, uxaB
BRENDA pathways: degradation of sugar acids
KEGG pathways: Pentose and glucuronate interconversions
MetaCyc pathways: D-galacturonate degradation I

Hickman, J.; Ashwell, G. Uronic acid metabolism in bacteria. II Purification and properties of D-altronic acid and D-mannonic acid dehydrogenase in Escherichia coli (1960), J. Biol. Chem., 235, 1566-1570.
Organisms: Escherichia coli
Protein: ATCC 9637
Natural substrates and products: D-altronate + NAD+ <=> D-tagaturonate + NADH
Cofactors: NAD+; NADH
Inhibitors (-): p-chloromercuribenzoate (slight inhibition, no inhibition below 10 mM)
KM: 0.1 mM for D-tagaturonate
Specific activity: 68 µmol/min/mg (crude extract); 2730 µmol/min/mg (purified enzyme)
pH optimum: 6
Storage: 3°C or frozen at -10°C, 1 month

Portalier, R.; Stoeber, F. D-Mannonate and D-altronate-NAD dehydrogenases from Escherichia coli (1982), Methods Enzymol., 89, 210-218.
Organisms: Escherichia coli
Natural substrates and products: D-altronate + NAD+ <=> D-tagaturonate + NADH
Cofactors: NAD+; NADH; NADPH (10% of the activity with NADH)
Inhibitors (-): products inhibition with all products in forward and reverse reaction
KM: 0.053 mM for altronate; 0.075 mM for NAD+; 0.085 mM for NADH; 0.67 mM for tagaturonate
Specific activity: 6.2 µmol/min/mg (crude extract); 328 µmol/min/mg (purified enzyme)
pH optimum: 6.3 (NADH oxidation); 8.9 (NAD+ reduction)
pH range: 5.3-8 (pH 5.3: about 75% of activity maximum, pH 8.0: about 50% of activity maximum)
Thermal stability: 58.5 °C (half-life: 10.5 min)
Storage: 4°C, 10 mM sodium phosphate buffer, pH 7.0, 2 months

Portalier, R.C.; Stoeber, F.R. Colorimetric determinations of aldonate oxidoreductases of Escherichia coli K 12: applications (1972), Biochim. Biophys. Acta, 289, 19-27.
Organisms: Escherichia coli
Protein: K12
Natural substrates and products: D-altronate + NAD+ <=> D-tagaturonate + NADH (involved in hexuronate pathway)
Substrates and products: D-altronate + NAD+ <=> D-tagaturonate + NADH
Cofactors: NAD+; NADH
KM: 0.088 mM for NAD+; 0.09 mM for altronate
Application: analysis (aldonate estimation)

Gierschner, K.; Endre¯, H.U. D-galacturonate and D-tagaturonate (1984), Methods Enzym. Anal. , 3rd Ed. (Bergmeyer, H. U. , ed. ), 6, 313-320.
Organisms: Escherichia coli, Paenibacillus polymyxa
Natural substrates and products: D-altronate + NAD+ <=> D-tagaturonate + NADH [Escherichia coli, Paenibacillus polymyxa]
Cofactors: NAD+ [Escherichia coli]; NADH [Escherichia coli]
Metals and ions: heavy metal ions are inhibitory, can be prevented by adding chelating agents [Escherichia coli, Paenibacillus polymyxa]
pH optimum: 6.9-7 (forward and reverse reaction) [Paenibacillus polymyxa]
pH range: 6-8 (at pH 6 and 8: about 50% of activity maximum) [Escherichia coli]
Temperature range: 20-30 °C (more active at 30°C than at 20°C) [Paenibacillus polymyxa]

Portalier, R.C.; Stoeber, F.R. D-Altronate: NAD-oxidoreductase in Escherichia coli K12. Purification, properties, and specificity (1972), Eur. J. Biochem., 26, 50-61.
Organisms: Escherichia coli
Natural substrates and products: D-altronate + NAD+ <=> D-tagaturonate + NADH
Substrates and products: D-tagaturonate + NADPH + H+ <=> D-altronate + NADP+
Cofactors: no activity with NADP+; NAD+; NADH; NADPH
Inhibitors (-): ATP; products inhibition with all products in forward and reverse reaction; p-chloromercuribenzoate (non-competitive, Ki: 1 mM)
KM: 0.06 mM for NADH; 0.11 mM for NAD+; 0.35 mM for tagaturonate; 0.4 mM for NADPH
Specific activity: 6.2 µmol/min/mg; 328 µmol/min/mg
pH optimum: 6.3 (NADH oxidation); 8.9 (NAD+ reduction)
pH range: 6-8 (at pH 6 and 8: about 50% of activity maximum)
Stability: altronate protects against heat denaturation; fructuronate does not protect against heat denaturation; mannonate protects against heat denaturation; NAD+ does not protect against heat denaturation; NADH protects against heat denaturation; NADPH protects against heat denaturation; tagaturonate does not protect against heat denaturation
Storage: 4°C or -20°C, several months

Blanco, C.; Mata-Gilsinger, M.; Ritzenthaler, P. Construction of hybrid plasmids containing the Escherichia coli uxaB gene: analysis of its regulation and direction of transcription (1983), J. Bacteriol., 153, 747-755.
Organisms: Escherichia coli
Protein: K12
Natural substrates and products: D-altronate + NAD+ <=> D-tagaturonate + NADH
Cofactors: NAD+; NADH
Cloning: construction of a hybrid plasmid containing the Escherichia coli uxa B gene encoding for altronate oxidoreductase

Portalier, R.C. D-Altronate: NAD-oxidoreductase from Escherichia coli K12. Kinetic studies (1972), Eur. J. Biochem., 30, 211-219.
Organisms: Escherichia coli
Protein: K12
Natural substrates and products: D-altronate + NAD+ <=> D-tagaturonate + NADH
Cofactors: NAD+; NADH
Inhibitors (-): ATP; Fructuronate; mannonate (inhibitory for forward and reverse reaction); products inhibition with all products in forward and reverse reaction
KM: 0.053 mM for altronate; 0.075 mM for NAD+; 0.085 mM for NADH; 0.67 mM for tagaturonate

Huisjes, E.H.; Luttik, M.A.; Almering, M.J.; Bisschops, M.M.; Dang, D.H.; Kleerebezem, M.; Siezen, R.; van Maris, A.J.; Pronk, J.T. Toward pectin fermentation by Saccharomyces cerevisiae: expression of the first two steps of a bacterial pathway for D-galacturonate metabolism (2012), J. Biotechnol., 162, 303-310.
Organisms: Lactococcus lactis, Lactococcus lactis KF147
Protein: A9QSF6 [Lactococcus lactis, Lactococcus lactis KF147]
Variants: expression of Lactococcus lactis uxaB and uxaC genes encoding D-tagaturonate reductase and D-galacturonate isomerase, in Saccharomyces cerevisiae to investigate in vivo activity of the first steps of the D-galacturonate pathway. Although D-tagaturonate reductase could, in principle, provide an alternative means for re-oxidizing cytosolic NADH, addition of D-galacturonate does not restore anaerobic growth, possibly due to absence of a functional D-altronate exporter in Saccharomyces cerevisiae [Lactococcus lactis]
Cloning: expression in Saccharomyces cerevisiae [Lactococcus lactis]
Application: synthesis (expression of Lactococcus lactis uxaB and uxaC genes encoding D-tagaturonate reductase and D-galacturonate isomerase, in Saccharomyces cerevisiae to investigate in vivo activity of the first steps of the D-galacturonate pathway. Although D-tagaturonate reductase could, in principle, provide an alternative means for re-oxidizing cytosolic NADH, addition of D-galacturonate does not restore anaerobic growth, possibly due to absence of a functional D-altronate exporter in Saccharomyces cerevisiae) [Lactococcus lactis]
Names used: uxaB [Lactococcus lactis]